Ternary complex (GATA4, SRF, MYOCD)

Organism: Homo sapiens

Subunits:
Transcription factor GATA-4 (GATA4, UniProt P43694). Transcriptional activator that binds to the consensus sequence 5'-AGATAG-3' and plays a key role in cardiac development and function (PubMed:24000169, PubMed:27984724). In cooperation with TBX5, it binds to cardiac super-enhancers and promotes cardiomyocyte gene expression, while it downregulates endocardial and endothelial gene expression (PubMed:27984724). Involved in bone morphogenetic protein (BMP)-mediated induction of cardiac-specific gene expression. Binds to BMP response element (BMPRE) DNA sequences within cardiac activating regions (By similarity). Acts as a transcriptional activator of ANF in cooperation with NKX2-5 (By similarity). Promotes cardiac myocyte enlargement (PubMed:20081228). Required during testicular development (PubMed:21220346). May play a role in sphingolipid signaling by regulating the expression of sphingosine-1-phosphate degrading enzyme, spingosine-1-phosphate lyase (PubMed:15734735).
Myocardin (MYOCD, UniProt Q8IZQ8). Smooth muscle cells (SM) and cardiac muscle cells-specific transcriptional factor which uses the canonical single or multiple CArG boxes DNA sequence. Acts as a cofactor of serum response factor (SRF) with the potential to modulate SRF-target genes. Plays a crucial role in cardiogenesis and differentiation of the smooth muscle cell lineage (myogenesis) (By similarity).
Serum response factor (SRF, UniProt P11831). SRF is a transcription factor that binds to the serum response element (SRE), a short sequence of dyad symmetry located 300 bp to the 5' of the site of transcription initiation of some genes (such as FOS). Required for cardiac differentiation and maturation.